ABC transporter arginine-binding protein 1 (artJ, b0860, UniProt P30860)

Organism: Escherichia coli K-12 MG1655
Location: Periplasm
General function: Involved in transporter activity
Specific function: Part of the ABC transporter complex ArtPIQMJ involved in arginine transport. Binds L-arginine with high affinity

Reactions:
L-Arginine + Adenosine triphosphate + Water => L-Arginine + Adenosine diphosphate + Phosphate + Hydrogen ion + ADP

Metabolites:
Adenosine triphosphate; ADP; Hydrogen ion; L-Arginine; Phosphate; Water

Gene Ontology:
Component: cell part; outer membrane-bounded periplasmic space; periplasmic space
Function: transporter activity
Process: establishment of localization; transport

References:
PMID 9278503, PMID 16738553, PMID 9298646, PMID 8905232, PMID 9600841, PMID 8501075, PMID 8801422